astaxanthin dilysinate tetrahydrochloride
Homo sapiens, Comparative Toxicogenomics Database, MeSH C500088

Astaxanthin dilysinate tetrahydrochloride binds to protein:
- ALB (PMID 15454227)
